Tryptophan metabolism in Thermotoga sp. RQ7
Subsystem of Gautam2020-Metabolic network of Thermotoga sp. Strain RQ7 (BioModels BIOMD0000001092), a genome-scale metabolic model of Thermotoga sp. RQ7. It holds 1 reaction.
The model assigns no subsystems; reactions are grouped by the KEGG pathway of their KEGG reaction, so a group may be only a fragment of its pathway.

reaction | equation | compartment | EC | gene rule | PMID
Tryptophanase (L-tryptophan) | H2O + L-Tryptophan -> Indole + Ammonium + Pyruvate | cytosol | 4.1.99.1 | - | -